Organism: Homo sapiens

Complexes listed under this subunit:
[this subunit] x4 [PDB; PDB:4emo, PDB:8k6p]

Subunit: SHARPIN